Pathway figure: Alpha-Synuclein oligomers and clinical implications for Parkinson disease
Paper: α-Synuclein oligomers and clinical implications for Parkinson disease. Lorraine V. Kalia, et al. Ann Neurol. ;73(2):155-169. PMC3608838, F1
Possible Homo sapiens genes, matched automatically to the figure's text: HSP90AA1, HSP90B1, TRAP1, HSP90AB1, ALPP, ATHS, SLPI, CCL27, ATRNL1, PDLIM3, NAT10, ASRGL1, HMBS

Caption: (A) Formation and toxicity of α-syn oligomers. Protein aggregation in neurodegenerative diseases is initiated by aberrant protein folding which leads to the formation of oligomers and eventually amyloid fibrils and inclusions bodies (blue arrows). Certain oligomeric species are toxic to cells by mechanisms that include (1) impairment of proteostasis, (2) chronic endoplasmic reticulum (ER) stress, (3) pore formation, (4) glutamate receptor dysfunction, (5) seeding with (6) prion-like transmission (red arrows), all of which may combine in the pathogenic process of cell death and transmission. Endogenous cellular systems which can reduce oligomer levels are the chaperone network, the ubiquitin-proteasomal system (UPS), and the autophagy-lysosomal pathway (ALP) (green arrows).(B) Potential treatment strategies which reduce toxic α-syn oligomers to slow or prevent neurodegeneration. These strategies target different steps along the protein aggregation pathway, as well as intracellular and/or extracellular pools of α-syn oligomers. The primary goal of treatment is to reduce toxic oligomer levels directly or indirectly by preventing oligomer formation, disrupting already formed oligomers, promoting degradation of toxic oligomers or conversion of toxic oligomers to non-toxic oligomers, and sequestering or clearing oligomers by antibody or cell-based mechanisms to prevent cell-to-cell transmission (black dotted lines).
